Oxidative stress response, F420 dependent Oxidoreductase in Methanothermobacter marburgensis str. Marburg
Subsystem of Casini2022 - Methanothermobacter marburgensis Marburg (BioModels MODEL2211290003), a genome-scale metabolic model of Methanothermobacter marburgensis str. Marburg. It holds 3 reactions and 5 genes.

reaction | equation | compartment | EC | gene rule | PMID
F420SR: Fsr: F420H2-dependent sulfite reductase | 3 reduced coenzyme F420 (8-hydroxy-5-deazaflavin) + Sulfite ⇌ 3 water + 3 oxidized coenzyme F420 (8-hydroxy-5-deazaflavin) + 3 Intracellular proton, H+_c + Hydrogen sulfide | cytosol | 1.8.98.3 | ISG34_03625 | -
F4NPR: Fno: F420H2-dependent NADP reductase | NADP+, coenzyme II + reduced coenzyme F420 (8-hydroxy-5-deazaflavin) ⇌ 2 Intracellular proton, H+_c + NADPH + oxidized coenzyme F420 (8-hydroxy-5-deazaflavin) | cytosol | 1.5.1.40 | ISG34_03470 | -
F4H2O: Fpr: F420H2-dependent oxidase | Oxygen + 2 reduced coenzyme F420 (8-hydroxy-5-deazaflavin) → 2 water + 2 oxidized coenzyme F420 (8-hydroxy-5-deazaflavin) + 2 Intracellular proton, H+_c | cytosol | 1.5.3.22 | ISG34_08585 or ISG34_03025 or ISG34_03325 | -

Genes: ISG34_03625, ISG34_08585, ISG34_03025, ISG34_03325, ISG34_03470